Regulon: LiuR regulon
Species: Vibrio vulnificus CMCP6
Database: RegPrecise 3
Biological process: Branched-chain amino acid degradation
Regulator family: MerR
Regulator locus tag: VV20495
Regulog: LiuR - Vibrionales
Regulator type: Transcription factor
Regulation mode: repressor
Size: 16 genes in 4 operons
Method: comparative genomics reconstruction; positions are relative to the first gene's start codon

Regulated operons:
- etfD. Site: GTTTACGTTTACGTCAAC at -82 (score 6). Genes: etfD (VV20476): Electron transfer flavoprotein-ubiquinone oxidoreductase (EC 1.5.5.1).
- etfB-etfA. Site: GTTGACGTAAACGTAAAC at -156 (score 6). Genes: etfB (VV20474): Electron transfer flavoprotein, beta subunit; etfA (VV20473): Electron transfer flavoprotein, alpha subunit.
- ivdA-ivdB-ivdC-ivdD-ivdE-ivdF-ivdG. Sites: CTTTACGTTTACGTAAAT at -101 (score 5.9); GCTTACGTAAACGTCAAG at -72 (score 5.7). Genes: ivdA (VV20494): 3-ketoacyl-CoA thiolase [isoleucine degradation] (EC 2.3.1.16); ivdB (VV20493): Methylmalonate-semialdehyde dehydrogenase (EC 1.2.1.27); ivdC (VV20492): Branched-chain acyl-CoA dehydrogenase (EC 1.3.99.12); ivdD (VV20491): 3-hydroxyisobutyryl-CoA hydrolase (EC 3.1.2.4); ivdE (VV20490): Enoyl-CoA hydratase [valine degradation] (EC 4.2.1.17) / Enoyl-CoA hydratase [isoleucine degradation] (EC 4.2.1.17); ivdF (VV20489): 3-hydroxyisobutyrate dehydrogenase (EC 1.1.1.31); ivdG (VV20488): 3-hydroxyacyl-CoA dehydrogenase [isoleucine degradation] (EC 1.1.1.35).
- liuR-liuA-liuB-liuC-liuE-liuE. Sites: CTTGACGTTTACGTAAGC at -141 (score 5.7); ATTTACGTAAACGTAAAG at -112 (score 5.9). Genes: liuR (VV20495): Predicted transcriptional regulator LiuR of leucine degradation pathway, MerR family; liuA (VV20496): Isovaleryl-CoA dehydrogenase (EC 1.3.99.10); liuB (VV20497): Methylcrotonyl-CoA carboxylase carboxyl transferase subunit (EC 6.4.1.4); liuC (VV20498): Methylglutaconyl-CoA hydratase (EC 4.2.1.18); liuE (VV20499): Hydroxymethylglutaryl-CoA lyase (EC 4.1.3.4); liuE (VV20500): Hydroxymethylglutaryl-CoA lyase (EC 4.1.3.4).
